Cd79b (MGI:MGI:96431)
GO-CAM causal activity model. Organism: Mus musculus.

Annotated activities:
- Cd79b acts causally upstream of or within B cell receptor signaling pathway [direct assay: PMID 1373499]
- Cd79b acts causally upstream of or within B cell receptor signaling pathway (occurs in B cell) [direct assay: PMID 8626447]
- Cd79b acts causally upstream of or within response to bacterium [expression pattern: PMID 23012479]
- Cd79b has protein binding; input Cd79a [physical interaction: PMID 1373499]
- Cd79b has protein binding; input Cd79a; occurs in B cell [physical interaction: PMID 8626447]
Other statements:
- Cd79b (located in external side of plasma membrane) [direct assay: PMID 1373499]
- Cd79b (part of B cell receptor complex (part of B cell)) [direct assay: PMID 8626447]
- Cd79b (part of B cell receptor complex) [direct assay: PMID 1373499]